Signaling by KIT in disease

Organism: Homo sapiens
Source: Reactome R-HSA-9669938

Part of: Diseases of signal transduction by growth factor receptors and second messengers
Contains the pathways:
- Signaling by phosphorylated juxtamembrane, extracellular and kinase domain KIT mutants
- KIT mutants bind TKIs
- Signaling by kinase domain mutants of KIT
- Signaling by extracellular domain mutants of KIT
- Signaling by juxtamembrane domain KIT mutants
- Drug resistance of KIT mutants

KIT signaling is important in several processes including stem cell maintenance, erythropoiesis, mast cell development, lymphopoiesis, melanogenesis and maintenance of interstitial cell of Cajal (Hirota et al, 1998; Chi et al, 2010). Gain-of-function mutations in KIT have been identified at low frequency in a number of diseases, including AML, melanoma and mast and germ cell tumors, and at higher frequency in gastrointesinal stromal tumors (reviewed in Lennartsson and Roonstrand, 2012; Abbaspour Babaei et al, 2016; Roskoski, 2018).
Evidence (PubMed): 9438854, 20927104, 23073628, 29704617, 27536065

Genes (sub-pathways included) (20): FYN, GRB2, HRAS, JAK2, KIT, KRAS, LCK, LYN, NRAS, PIK3CA, PIK3R1, PIK3R2, PIK3R3, SOS1, SRC, STAT1, STAT3, STAT5A, STAT5B, YES1